fatty acid β-oxidation II (plant peroxisome)

Source: MetaCyc pathway diagram

Identifier: PWY-5136

Processes:
1. a (3S)-3-hydroxyacyl-CoA + NAD+ => H+ + a 3-oxoacyl-CoA + NADH
   catalysed by: 3-hydroxy-2-methylbutyryl-CoA dehydrogenase subunit; FadB; PBE [peroxisome]; multifunctional protein MFP II [glyoxysome]; FadJ; FadB (inhibited by tris-hydrochloride, iodoacetamide); HCDH [mitochondrion]; MFP a [peroxisome]; peroxisomal fatty acid β-oxidation multifunctional protein MFP2; multifunctional protein MFP III; multifunctional protein MFP I [glyoxysome]
2. a 3-oxoacyl-CoA + coenzyme A <=> a 2,3,4-saturated fatty acyl CoA + acetyl-CoA
   catalysed by: peroxisomal 3-ketoacyl-CoA thiolase; 3-ketoacyl-CoA thiolase / 3-oxoacyl CoA thiolase; T1; FadA (inhibited by N-ethylmaleimide, iodoacetamide, tris); PcaF; NSL-TP [peroxisome]; trifunctional enzyme beta subunit, mitochondrial precursor [mitochondrion]; FadI; 3-ketoacyl-CoA thiolase 2, peroxisomal; FadA
3. coenzyme A + ATP + a 2,3,4-saturated fatty acid => a 2,3,4-saturated fatty acyl CoA + diphosphate + AMP
   catalysed by: FATP-2 [peroxisomal membrane]; hBG1; long-chain acyl-CoA synthetase 6 [peroxisome]; FadK [plasma membrane]; FadD (needs or is activated by Mg2+) (inhibited by thiocyanate, perchlorate); LACS 3; long-chain-fatty-acid--CoA ligase 1; LACS 6; medium-chain acyl-CoA synthetase [peroxisomal membrane]; long-chain acyl-CoA synthetase 7 [peroxisome]; long-chain acyl-CoA synthetase 8 ACSBG2; LACS 5; LACS 4
4. a 2,3,4-saturated fatty acyl CoA + O2 => a (2E)-alk-2-enoyl-CoA + hydrogen peroxide
   catalysed by: fatty-acyl coenzyme A oxidase [peroxisome] (needs or is activated by oleate [peroxisome]); AT5G65110; fatty-acyl coenzyme A oxidase [peroxisome]; ACX1; AOX [peroxisome]; ACX4; peroxisomal acyl-coenzyme A oxidase 2 [peroxisome]; acyl coA dehydrogenase; AT1G06290 [peroxisome]
5. a (3S)-3-hydroxyacyl-CoA => H2O + a (2E)-alk-2-enoyl-CoA
   catalysed by: FadJ; FadB (inhibited by iodoacetamide, tris-hydrochloride); MFP a [peroxisome]; SCEH [mitochondrion]; multifunctional protein MFP III; multifunctional protein MFP I [glyoxysome]; peroxisomal fatty acid β-oxidation multifunctional protein AIM1; multifunctional protein MFP II [glyoxysome]; PBE [peroxisome]
